Signaling pathways of mirnas regulating cisplatin resistance in ovarian cancer
Targeting epigenetic networks to overcome cisplatin resistance in ovarian cancer: from mechanisms to clinical translation. Maoyan Tang, et al. J Ovarian Res. 2026;19(NA). PMC13049884, F3

Signaling pathways of mirnas regulating cisplatin resistance in ovarian cancer. MiRNAs affect cisplatin sensitivity by regulating pathways such as PI3K/AKT/mTOR, NF-κB, and Wnt/β-catenin

Automatic matches of the figure's words to Homo sapiens gene names (unchecked): MIR634, S100A7, NACC1, PTEN, STAT3, MTOR, HMGA1, KEAP1, XIAP, YAP1, HMGA2
